NAD(+) biosynthesis in Baumannia cicadellinicola subsp. Homalodisca coagulata

Class: Cofactor biosynthesis

Sub-pathway: deamido-NAD(+) from nicotinate D-ribonucleotide
Step 1 of 1: Probable nicotinate-nucleotide adenylyltransferase, gene nadD (BCI_0234), UniProt Q1LTM7, EC 2.7.7.18
  nicotinate beta-D-ribonucleotide + ATP + H(+) = deamido-NAD(+) + diphosphate [RHEA:22860]
  Evidence for the pathway: by sequence model
